4-methyl-7-diethylaminocoumarin
Homo sapiens, Comparative Toxicogenomics Database, MeSH C002166

4-methyl-7-diethylaminocoumarin results in increased expression of mRNA:
- AKAP9, ANKRD37, PFKM, PSPH (PMID 19502547)

4-methyl-7-diethylaminocoumarin affects the localization of protein:
- AR (PMID 28478275)

4-methyl-7-diethylaminocoumarin results in increased activity of protein:
- HIF1A (PMID 19502547)

4-methyl-7-diethylaminocoumarin affects the activity of protein:
- TP53 (PMID 35435491)

4-methyl-7-diethylaminocoumarin results in increased expression of protein:
- VEGFA (PMID 19502547)

Interactions in context:
- 4-methyl-7-diethylaminocoumarin binds to and results in increased activity of AR protein (PMID 28478275)
